Participants:
- 4-amino-2,6-dinitrotoluene: CHEBI:77424; formula C7H7N3O4, charge 0; SMILES Cc1c([N+](=O)[O-])cc(N)cc1[N+](=O)[O-]
- 2 x NADPH [NADPH(4−)]: CHEBI:57783; formula C21H26N7O17P3, charge -4; SMILES NC(=O)C1=CN([C@@H]2O[C@H](COP(=O)([O-])OP(=O)([O-])OC[C@H]3O[C@@H](n4cnc5c(N)ncnc54)[C@H](OP(=O)([O-])[O-])[C@@H]3O)[C@@H](O)[C@H]2O)C=CC1
- 2 x H(+) [hydron]: CHEBI:15378; formula H, charge 1; SMILES [H+]
- 4-amino-2-hydroxylamino-6-nitrotoluene: CHEBI:20307; formula C7H9N3O3, charge 0; SMILES Cc1c(NO)cc(N)cc1[N+](=O)[O-]
- H2O [water]: CHEBI:15377; formula H2O, charge 0; SMILES O
- 2 x NADP(+) [NADP(3−)]: CHEBI:58349; formula C21H25N7O17P3, charge -3; SMILES NC(=O)c1ccc[n+]([C@@H]2O[C@H](COP(=O)([O-])OP(=O)([O-])OC[C@H]3O[C@@H](n4cnc5c(N)ncnc54)[C@H](OP(=O)([O-])[O-])[C@@H]3O)[C@@H](O)[C@H]2O)c1
Reaction SMILES (left to right): CC1=C([N+](=O)[O-])C=C(N)C=C1[N+](=O)[O-].NC(=O)C1=CN([C@@H]2O[C@H](COP(=O)([O-])OP(=O)([O-])OC[C@H]3O[C@@H](N4C=NC5=C4N=CN=C5N)[C@H](OP(=O)([O-])[O-])[C@@H]3O)[C@@H](O)[C@H]2O)C=CC1.NC(=O)C1=CN([C@@H]2O[C@H](COP(=O)([O-])OP(=O)([O-])OC[C@H]3O[C@@H](N4C=NC5=C4N=CN=C5N)[C@H](OP(=O)([O-])[O-])[C@@H]3O)[C@@H](O)[C@H]2O)C=CC1.[H+].[H+]>>CC1=C([N+](=O)[O-])C=C(N)C=C1NO.NC(=O)C1=CC=C[N+]([C@@H]2O[C@H](COP(=O)([O-])OP(=O)([O-])OC[C@H]3O[C@@H](N4C=NC5=C4N=CN=C5N)[C@H](OP(=O)([O-])[O-])[C@@H]3O)[C@@H](O)[C@H]2O)=C1.NC(=O)C1=CC=C[N+]([C@@H]2O[C@H](COP(=O)([O-])OP(=O)([O-])OC[C@H]3O[C@@H](N4C=NC5=C4N=CN=C5N)[C@H](OP(=O)([O-])[O-])[C@@H]3O)[C@@H](O)[C@H]2O)=C1.[H]O[H]
Status: approved, chemically balanced.

Literature: PMID:16535610

These participants make up RHEA:80495: 4-amino-2,6-dinitrotoluene + 2 NADPH + 2 H(+) = 4-amino-2-hydroxylamino-6-nitrotoluene + 2 NADP(+) + H2O
